Pathway figure: Pathway map of the RAS Initiative with highlighted differentially expressed genes (DEGs) in ΔPr-A9 cells vs parental wild-type cells
Paper: PMC12396819
Possible Homo sapiens genes, matched automatically to the figure's text: VAV1, ARHGEF2, ECT2, RHOA, ALK, INSR, CBL, CBLC, CBLB, FGFR3, FLT3, ERBB2, ROS1, EGFR, FGFR1, FGFR4, FGFR2, SOS1, RASGRF1, RASGRF2, RCE1, ARHGAP35, NRAS, KRAS, NF1, SPRED3, SPRED1, SPRED2, RASA2, RASA3, RASAL1, RASAL3, RASAL2, RASA1, ICMT, ROCK1, ROCK2, PTPN11, RASSF7, RASSF1, RASSF2, RASSF8, RASSF9, RASSF10, RASSF4, RASSF5, RASSF6, RASSF3, RALGDS, RGL1, RGL2, RGL3, BRAF, ARAF, PPP1CA, SHOC2, PIK3CA, PIK3CG, PIK3CD, PLCE1, PIN1, SCRIB, PEBP1, RALGAPA2, RALGAPA1, STK4, STK3, SAV1, KSR1, KSR2, CNKSR1, MAP2K1, MAP2, PTEN, MAPK3, MAPK1, YAP1, RALBP1, EXOC8, EXOC7, EXOC5, EXOC4, EXOC6, EXOC1, EXOC2, EXOC3, PDPK1, PEA15, ERF, TIAM2, TIAM1, PREX2, RPS6KA3, RPS6KA2, RPS6KA1, MYC, ELK1, FOS, JUN, ETS1, ETS2, STK11, RAC1, RAC3, RAC2, CYTH2, TBK1, RHEB, MDM2, SPRY4, SPRY1, SPRY3, SPRY2, DUSP1, DUSP6, DUSP2, DUSP4, DUSP3, DUSP5, CCND2, CCND1, CCND3, PRKAA2, PRKAA1, PRKAB1, PRKAB2, PRKAG2, PRKAG3, PRKAG1, RPTOR, MTOR, MLST8, NFE2L2, NOX1, PAK1, PAK4, PAK2, PAK3, CDK4, CDK6, TP53, RB1, EIF4EBP1, EIF4EBP3, EIF4EBP2, GRB10, RPS6KB1, RPS2, BUB1, TYMS, RAD52, CCNA2, CCNA1, CASP3, CASP8, CASP7, BRCA2, BRCA1, E2F7, UNG, DHFR, CDKN1A, APAF1, BRIP1, MYB, CDC6, CDK2, TK1, MCM5, MCM4, MCM7, MCM3, MCM6, BARD1, TP73, CDC25A, FANCC, FANCA
